A biosynthetic gene cluster
Organism: Chaetomium olivaceum (NCBI taxon 1087732)
Biosynthetic class: PKS
Locus: MN432487.1, positions 1-17732
Annotation: completeness unknown, quality questionable.

Genes, in cluster order
- chaC (QJX57336.1): ChaC. predicted role: biosynthetic, additional
- chaB (QJX57337.1): hypothetical protein
- chaA (QJX57338.1): ChaA. predicted role: biosynthetic; domain order PKS_KS(Iterative-KS) - PKS_AT - PKS_DH - cMT - PKS_KR - PKS_PP - Condensation_LCL - AMP-binding - PCP - TD

References: PMID 32010075, doi:10.3389/fmicb.2019.02958

This cluster makes chaetolivacine A, chaetolivacine B, chaetolivacine C (MIBiG BGC0002538).

Compounds
- chaetolivacine A: SMILES C/C=C(\C)[C@@H]1C(C)=C[C@]2(C)C[C@H](C)CC[C@H]2[C@@H]1C(=O)C1=C/C(=C/C2=CC=CC=C2)NC1=O; bioactivity: anti-Gram-positive; database ids npatlas:NPA032937
- chaetolivacine B: SMILES C/C=C(\C)[C@@H]1C(C)=C[C@]2(C)C[C@H](C)CC[C@H]2[C@@H]1C(=O)C1=C[C@](CC2=CC=CC=C2)(OC)NC1=O; bioactivity: anti-Gram-positive at 10.8 micromolar; database ids npatlas:NPA032938
- chaetolivacine C: SMILES C/C=C(\C)[C@@H]1C(C)=C[C@]2(C)C[C@H](C)CC[C@H]2[C@@H]1C(=O)C1=C[C@@](CC2=CC=CC=C2)(OC)NC1=O; bioactivity: anti-Gram-positive; database ids npatlas:NPA032939